HMGN5 (Homo sapiens): relations recorded in PhosphoSitePlus

HMGN5 has its phosphorylation controlled by AURKB [PMID 18212344, 18669648, 19276368, 21712546, 21857030, 22267324 and 6 more]; CDK1 [PMID 18234856, 18669648, 18847512, 19276368, 20068231, 21712546 and 10 more]; CDK2 [PMID 18234856, 18669648, 18847512, 19276368, 20068231, 21712546 and 10 more].